One subsystem of iJO1366, a genome-scale metabolic model of Escherichia coli str. K-12 substr. MG1655: 270 reactions and 7 genes (part 2 of 2).

134. Glycerol-3-phosphate transport via diffusion (extracellular to periplasm)
   Glycerol 3-phosphate [extracellular space] ⇌ Glycerol 3-phosphate [periplasm]
   Genes: phoE or ompF or ompN or ompC

135. D-glycerate transport via diffusion (extracellular to periplasm)
   (R)-Glycerate [extracellular space] ⇌ (R)-Glycerate [periplasm]
   Genes: phoE or ompF or ompN or ompC

136. GTP transport via diffusion (extracellular to periplasm)
   GTP [extracellular space] ⇌ GTP [periplasm]
   Genes: phoE or ompF or ompN or ompC

137. Hydrogen peroxide transport via diffusion (external)
   Hydrogen peroxide [extracellular space] ⇌ Hydrogen peroxide [periplasm]
   Genes: phoE or ompF or ompN or ompC

138. H2O transport via diffusion (extracellular to periplasm)
   H2O [extracellular space] ⇌ H2O [periplasm]
   Genes: ompA or ompL or ompC or phoE or ompG or ompN or ompF (can also be spontaneous)

139. Glycolate transport via diffusion (extracellular to periplasm)
   Glycolate [extracellular space] ⇌ Glycolate [periplasm]
   Genes: phoE or ompF or ompN or ompC

140. Glycerol transport via diffusion (extracellular to periplasm)
   Glycerol [extracellular space] ⇌ Glycerol [periplasm]
   Genes: phoE or ompF or ompN or ompC

141. H2s transport via diffusion (extracellular to periplasm)
   Hydrogen sulfide [extracellular space] ⇌ Hydrogen sulfide [periplasm]
   Genes: phoE or ompF or ompN or ompC

142. Hydrogen transport via diffusion (extracellular to periplasm)
   Hydrogen [extracellular space] ⇌ Hydrogen [periplasm]
   Genes: phoE or ompF or ompN or ompC

143. 3-hydroxycinnamic acid transport via diffusion (extracellular to periplasm)
   3-hydroxycinnamic acid [extracellular space] ⇌ 3-hydroxycinnamic acid [periplasm]
   Genes: phoE or ompF or ompN or ompC

144. Glycine transport via diffusion (extracellular to periplasm)
   Glycine [extracellular space] ⇌ Glycine [periplasm]
   Genes: phoE or ompF or ompN or ompC

145. GMP transport via diffusion (extracellular to periplasm)
   GMP [extracellular space] ⇌ GMP [periplasm]
   Genes: ompN or ompC or phoE or ompF

146. Mercury (Hg+2) transport via diffusion (extracellular to periplasm)
   Mercury charged 2 [extracellular space] ⇌ Mercury charged 2 [periplasm]
   Genes: phoE or ompF or ompN or ompC

147. L-histidine transport via diffusion (extracellular to periplasm)
   L-Histidine [extracellular space] ⇌ L-Histidine [periplasm]
   Genes: phoE or ompF or ompN or ompC

148. L-homoserine transport via diffusion (extracellular to periplasm)
   L-Homoserine [extracellular space] ⇌ L-Homoserine [periplasm]
   Genes: phoE or ompF or ompN or ompC

149. Guanosine transport via diffusion (extracellular to periplasm)
   Guanosine [extracellular space] ⇌ Guanosine [periplasm]
   Genes: phoE or ompF or ompN or ompC

150. Glutathione (ox) transport via diffusion (extracellular to periplasm)
   Oxidized glutathione [extracellular space] ⇌ Oxidized glutathione [periplasm]
   Genes: phoE or ompF or ompN or ompC

151. 3-(3-hydroxyphenyl)propionate transport via diffusion (extracellular to periplasm)
   3-(3-hydroxy-phenyl)propionate [extracellular space] ⇌ 3-(3-hydroxy-phenyl)propionate [periplasm]
   Genes: ompF or ompN or ompC or phoE

152. Glutathione transport via diffusion (extracellular to periplasm)
   Reduced glutathione [extracellular space] ⇌ Reduced glutathione [periplasm]
   Genes: phoE or ompF or ompN or ompC

153. Hexanoate transport via diffusion (extracellular to periplasm)
   Hexanoate (n-C6:0) [extracellular space] ⇌ Hexanoate (n-C6:0) [periplasm]
   Genes: ompC or phoE or ompF or ompN

154. Isethionate transport via diffusion (extracellular to periplasm)
   Isethionic acid [extracellular space] ⇌ Isethionic acid [periplasm]
   Genes: phoE or ompF or ompN or ompC

155. Hypoxanthine transport via diffusion (extracellular to periplasm)
   Hypoxanthine [extracellular space] ⇌ Hypoxanthine [periplasm]
   Genes: phoE or ompF or ompN or ompC

156. Proton transport via diffusion (extracellular to periplasm)
   H+ [extracellular space] ⇌ H+ [periplasm]
   Genes: ompF or ompN or ompC or phoE

157. Potassium transport via diffusion (extracellular to periplasm)
   Potassium [extracellular space] ⇌ Potassium [periplasm]
   Genes: phoE or ompF or ompN or ompC

158. L-lactate transport via diffusion (extracellular to periplasm)
   L-Lactate [extracellular space] ⇌ L-Lactate [periplasm]
   Genes: ompF or ompN or ompC or phoE

159. L-alanyl-D-glutamate transport via diffusion (extracellular to periplasm)
   L-alanine-D-glutamate [extracellular space] ⇌ L-alanine-D-glutamate [periplasm]
   Genes: ompC or ompN or phoE or ompF

160. L-idonate transport via diffusion (extracellular to periplasm)
   L-Idonate [extracellular space] ⇌ L-Idonate [periplasm]
   Genes: phoE or ompF or ompN or ompC

161. Lipoate transport via diffusion (extracellular to periplasm)
   Lipoate [extracellular space] ⇌ Lipoate [periplasm]
   Genes: ompN or ompC or ompF or phoE

162. L-alanyl-L-glutamate transport via diffusion (extracellular to periplasm)
   L-alanine-L-glutamate [extracellular space] ⇌ L-alanine-L-glutamate [periplasm]
   Genes: ompC or ompN or phoE or ompF

163. L-isoleucine transport via diffusion (extracellular to periplasm)
   L-Isoleucine [extracellular space] ⇌ L-Isoleucine [periplasm]
   Genes: phoE or ompF or ompN or ompC

164. IMP transport via diffusion (extracellular to periplasm)
   IMP [extracellular space] ⇌ IMP [periplasm]
   Genes: phoE or ompF or ompN or ompC

165. Indole transport via diffusion (extracellular to periplasm)
   Indole [extracellular space] ⇌ Indole [periplasm]
   Genes: phoE or ompF or ompN or ompC

166. Inositol transport via diffusion (extracellular to periplasm)
   Myo-Inositol [extracellular space] ⇌ Myo-Inositol [periplasm]
   Genes: phoE or ompF or ompN or ompC

167. Lactose transport via diffusion (extracellular to periplasm)
   Lactose [extracellular space] ⇌ Lactose [periplasm]
   Genes: phoE or ompF or ompN or ompC

168. L-leucine transport via diffusion (extracellular to periplasm)
   L-Leucine [extracellular space] ⇌ L-Leucine [periplasm]
   Genes: phoE or ompF or ompN or ompC

169. L-lysine transport via diffusion (extracellular to periplasm)
   L-Lysine [extracellular space] ⇌ L-Lysine [periplasm]
   Genes: phoE or ompF or ompN or ompC

170. L-Lyxose transport via diffusion (extracellular to periplasm)
   L-Lyxose [extracellular space] ⇌ L-Lyxose [periplasm]
   Genes: phoE or ompF or ompN or ompC

171. D-Malate transport via diffusion (extracellular to periplasm)
   D-Malate [extracellular space] ⇌ D-Malate [periplasm]
   Genes: ompC or ompN or phoE or ompF

172. Melibiose transport via diffusion (extracellular to periplasm)
   Melibiose [extracellular space] ⇌ Melibiose [periplasm]
   Genes: phoE or ompF or ompN or ompC

173. Methanol transport via diffusion (extracellular to periplasm)
   Methanol [extracellular space] ⇌ Methanol [periplasm]
   Genes: ompN or ompF or ompC or phoE

174. D-methionine transport via diffusion (extracellular to periplasm)
   D-Methionine [extracellular space] ⇌ D-Methionine [periplasm]
   Genes: phoE or ompF or ompN or ompC

175. L-methionine S-oxide diffusion (extracellular)
   L-Methionine Sulfoxide [extracellular space] ⇌ L-Methionine Sulfoxide [periplasm]
   Genes: phoE or ompF or ompN or ompC

176. Malate transport via diffusion (extracellular to periplasm)
   L-Malate [extracellular space] ⇌ L-Malate [periplasm]
   Genes: phoE or ompF or ompN or ompC

177. L-methionine R-oxide diffusion (extracellular)
   L-methionine-R-sulfoxide [extracellular space] ⇌ L-methionine-R-sulfoxide [periplasm]
   Genes: phoE or ompF or ompN or ompC

178. Mannose 6-phosphate transport via diffusion (extracellular to periplasm)
   D-Mannose 6-phosphate [extracellular space] ⇌ D-Mannose 6-phosphate [periplasm]
   Genes: phoE or ompF or ompN or ompC

179. 2-O-alpha-mannosyl-D-glycerate transport via diffusion (extracellular to periplasm)
   2(alpha-D-Mannosyl)-D-glycerate [extracellular space] ⇌ 2(alpha-D-Mannosyl)-D-glycerate [periplasm]
   Genes: phoE or ompF or ompN or ompC

180. L-methionine transport via diffusion (extracellular to periplasm)
   L-Methionine [extracellular space] ⇌ L-Methionine [periplasm]
   Genes: phoE or ompF or ompN or ompC

181. D-mannose transport via diffusion (extracellular to periplasm)
   D-Mannose [extracellular space] ⇌ D-Mannose [periplasm]
   Genes: phoE or ompF or ompN or ompC

182. Magnesium (Mg+2) transport via diffusion (extracellular to periplasm)
   Magnesium [extracellular space] ⇌ Magnesium [periplasm]
   Genes: phoE or ompF or ompN or ompC

183. Minocycline transport via diffusion (extracellular to periplasm)
   Minocycline [extracellular space] ⇌ Minocycline [periplasm]
   Genes: ompN or ompC or ompF or phoE

184. S-methyl-L-methionine transport via diffusion (extracellular to periplasm)
   S-Methyl-L-methionine [extracellular space] ⇌ S-Methyl-L-methionine [periplasm]
   Genes: phoE or ompF or ompN or ompC

185. Molybdate transport via diffusion (extracellular to periplasm)
   Molybdate [extracellular space] ⇌ Molybdate [periplasm]
   Genes: phoE or ompF or ompN or ompC

186. Mannitol transport via diffusion (extracellular to periplasm)
   D-Mannitol [extracellular space] ⇌ D-Mannitol [periplasm]
   Genes: phoE or ompF or ompN or ompC

187. Manganese (Mn+2) transport via diffusion (extracellular to periplasm)
   Manganese [extracellular space] ⇌ Manganese [periplasm]
   Genes: phoE or ompF or ompN or ompC

188. Ammonia transport via diffusion (extracellular to periplasm)
   Ammonium [extracellular space] ⇌ Ammonium [periplasm]
   Genes: phoE or ompF or ompN or ompC

189. Methanesulfonate transport via diffusion (extracellular to periplasm)
   Methanesulfonate [extracellular space] ⇌ Methanesulfonate [periplasm]
   Genes: phoE or ompF or ompN or ompC

190. Nitrious oxide transport via diffusion (extracellular to periplasm)
   Nitrous oxide [extracellular space] ⇌ Nitrous oxide [periplasm]
   Genes: phoE or ompF or ompN or ompC

191. Nickel transport via diffusion (extracellular to periplasm)
   Nickel [extracellular space] ⇌ Nickel [periplasm]
   Genes: phoE or ompF or ompN or ompC

192. Nicotinic acid transport via diffusion (extracellular to periplasm)
   Nicotinate [extracellular space] ⇌ Nicotinate [periplasm]
   Genes: phoE or ompF or ompN or ompC

193. NMN transport via diffusion (extracellular to periplasm)
   NMN [extracellular space] ⇌ NMN [periplasm]
   Genes: phoE or ompF or ompN or ompC

194. Nitrite transport via diffusion (extracellular to periplasm)
   Nitrite [extracellular space] ⇌ Nitrite [periplasm]
   Genes: phoE or ompF or ompN or ompC

195. Nitrate transport via diffusion (extracellular to periplasm)
   Nitrate [extracellular space] ⇌ Nitrate [periplasm]
   Genes: ompN or phoE or ompF or ompC

196. Sodium transport via diffusion (extracellular to periplasm)
   Sodium [extracellular space] ⇌ Sodium [periplasm]
   Genes: phoE or ompF or ompN or ompC

197. Nitric oxide transport via diffusion (extracellular to periplasm)
   Nitric oxide [extracellular space] ⇌ Nitric oxide [periplasm]
   Genes: phoE or ompF or ompN or ompC

198. Ornithine transport via diffusion (extracellular to periplasm)
   Ornithine [extracellular space] ⇌ Ornithine [periplasm]
   Genes: phoE or ompF or ompN or ompC

199. Orotate transport via diffusion (extracellular to periplasm)
   Orotate [extracellular space] ⇌ Orotate [periplasm]
   Genes: ompC or ompN or ompF or phoE

200. Phenethylacetaldehyde transport via diffusion (extracellular to periplasm)
   Phenylacetaldehyde [extracellular space] ⇌ Phenylacetaldehyde [periplasm]
   Genes: phoE or ompF or ompN or ompC

201. Superoxide anion transport via diffusion (extracellular to periplasm)
   Superoxide anion [extracellular space] ⇌ Superoxide anion [periplasm]
   Genes: ompN or ompC or phoE or ompF

202. Oxygen transport via diffusion (extracellular to periplasm)
   O2 [extracellular space] ⇌ O2 [periplasm]
   Genes: phoE or ompF or ompN or ompC

203. Octanoate transport via diffusion (extracellular to periplasm)
   Octanoate (n-C8:0) [extracellular space] ⇌ Octanoate (n-C8:0) [periplasm]
   Genes: phoE or ompF or ompN or ompC

204. Phenethylamine transport via diffusion (extracellular to periplasm)
   Phenethylamine [extracellular space] ⇌ Phenethylamine [periplasm]
   Genes: phoE or ompF or ompN or ompC

205. L-phenylalanine transport via diffusion (extracellular to periplasm)
   L-Phenylalanine [extracellular space] ⇌ L-Phenylalanine [periplasm]
   Genes: phoE or ompF or ompN or ompC

206. Phosphate transport via diffusion (extracellular to periplasm)
   Phosphate [extracellular space] ⇌ Phosphate [periplasm]
   Genes: phoE or ompF or ompN or ompC

207. Pantothenate transport via diffusion (extracellular to periplasm)
   (R)-Pantothenate [extracellular space] ⇌ (R)-Pantothenate [periplasm]
   Genes: phoE or ompF or ompN or ompC

208. Propanal transport via diffusion (extracellular to periplasm)
   Propanal [extracellular space] ⇌ Propanal [periplasm]
   Genes: phoE or ompF or ompN or ompC

209. Propionate transport via diffusion
   Propionate (n-C3:0) [extracellular space] ⇌ Propionate (n-C3:0) [periplasm]
   Genes: ompN or ompF or ompC or phoE

210. Pyridoxal transport via diffusion (extracellular)
   Pyridoxal [extracellular space] ⇌ Pyridoxal [periplasm]
   Genes: ompC or ompF or ompN or phoE

211. 3-phenylpropionate transport via diffusion (extracellular to periplasm)
   Phenylpropanoate [extracellular space] ⇌ Phenylpropanoate [periplasm]
   Genes: phoE or ompF or ompN or ompC

212. Phosphonate transport via diffusion (extracellular to periplasm)
   Phosphonate [extracellular space] ⇌ Phosphonate [periplasm]
   Genes: phoE or ompF or ompN or ompC

213. L-Prolinylglycine transport via diffusion (extracellular to periplasm)
   L-Prolinylglycine [extracellular space] ⇌ L-Prolinylglycine [periplasm]
   Genes: phoE or ompF or ompN or ompC

214. L-proline transport via diffusion (extracellular to periplasm)
   L-Proline [extracellular space] ⇌ L-Proline [periplasm]
   Genes: ompN or ompC or phoE or ompF

215. Psicoselysine transporter via diffusion (extracellular)
   Psicoselysine [extracellular space] ⇌ Psicoselysine [periplasm]
   Genes: ompC or ompN or phoE or ompF

216. D-sorbitol transport via diffusion (extracellular to periplasm)
   D-Sorbitol [extracellular space] ⇌ D-Sorbitol [periplasm]
   Genes: phoE or ompF or ompN or ompC

217. Phospho-L-serine transport via diffusion (extracellular to periplasm)
   O-Phospho-L-serine [extracellular space] ⇌ O-Phospho-L-serine [periplasm]
   Genes: phoE or ompF or ompN or ompC

218. Selenate transport via diffusion (extracellular to periplasm)
   Selenate [extracellular space] ⇌ Selenate [periplasm]
   Genes: ompN or ompF or ompC or phoE

219. Pyruvate transport via diffusion (extracellular to periplasm)
   Pyruvate [extracellular space] ⇌ Pyruvate [periplasm]
   Genes: phoE or ompF or ompN or ompC

220. L-serine transport via diffusion (extracellular to periplasm)
   L-Serine [extracellular space] ⇌ L-Serine [periplasm]
   Genes: phoE or ompF or ompN or ompC

221. Putrescine transport via diffusion (extracellular to periplasm)
   Putrescine [extracellular space] ⇌ Putrescine [periplasm]
   Genes: phoE or ompF or ompN or ompC

222. Quinate transport via diffusion (extracellular to periplasm)
   Quinate [extracellular space] ⇌ Quinate [periplasm]
   Genes: ompC or ompN or phoE or ompF

223. Shikimate transport via diffusion (extracellular to periplasm)
   Shikimate [extracellular space] ⇌ Shikimate [periplasm]
   Genes: phoE or ompF or ompN or ompC

224. Selenite transport via diffusion (extracellular to periplasm)
   Selenite [extracellular space] ⇌ Selenite [periplasm]
   Genes: ompN or ompF or ompC or phoE

225. SO2 transport via diffusion (extracellular to periplasm)
   Sulfur dioxide [extracellular space] ⇌ Sulfur dioxide [periplasm]
   Genes: phoE or ompF or ompN or ompC

226. Sulfite transport via diffusion (extracellular to periplasm)
   Sulfite [extracellular space] ⇌ Sulfite [periplasm]
   Genes: phoE or ompF or ompN or ompC

227. Sulfate transport via diffusion (extracellular to periplasm)
   Sulfate [extracellular space] ⇌ Sulfate [periplasm]
   Genes: phoE or ompF or ompN or ompC

228. Pyridoxamine transport via diffusion (extracellular)
   Pyridoxamine [extracellular space] ⇌ Pyridoxamine [periplasm]
   Genes: ompC or ompF or ompN or phoE

229. Pyridoxine transport via diffusion (extracellular)
   Pyridoxine [extracellular space] ⇌ Pyridoxine [periplasm]
   Genes: ompC or ompF or ompN or phoE

230. Spermidine transport via diffusion (extracellular to periplasm)
   Spermidine [extracellular space] ⇌ Spermidine [periplasm]
   Genes: phoE or ompF or ompN or ompC

231. Thiamine transport via diffusion (extracellular to periplasm)
   Thiamin [extracellular space] ⇌ Thiamin [periplasm]
   Genes: phoE or ompF or ompN or ompC

232. Phospho-L-threonine transport via diffusion (extracellular to periplasm)
   L-Threonine O-3-phosphate [extracellular space] ⇌ L-Threonine O-3-phosphate [periplasm]
   Genes: phoE or ompF or ompN or ompC

233. Succinate transport via diffusion (extracellular to periplasm)
   Succinate [extracellular space] ⇌ Succinate [periplasm]
   Genes: phoE or ompF or ompN or ompC

234. L-threonine transport via diffusion (extracellular to periplasm)
   L-Threonine [extracellular space] ⇌ L-Threonine [periplasm]
   Genes: phoE or ompF or ompN or ompC

235. Sucrose transport transport via diffusion (extracellular to periplasm)
   Sucrose [extracellular space] ⇌ Sucrose [periplasm]
   Genes: phoE or ompF or ompN or ompC

236. Thymine transport via diffusion (extracellular to periplasm)
   Thymine [extracellular space] ⇌ Thymine [periplasm]
   Genes: ompF or ompN or ompC or phoE

237. Ribose 5-phosphate transport via diffusion (extracellular to periplasm)
   Alpha-D-Ribose 5-phosphate [extracellular space] ⇌ Alpha-D-Ribose 5-phosphate [periplasm]
   Genes: phoE or ompF or ompN or ompC

238. Trimethylamine N-oxide transport via diffusion (extracellular to periplasm)
   Trimethylamine N-oxide [extracellular space] ⇌ Trimethylamine N-oxide [periplasm]
   Genes: phoE or ompF or ompN or ompC

239. Sulfoaceate transport via diffusion (extracellular to periplasm)
   Sulfoacetate [extracellular space] ⇌ Sulfoacetate [periplasm]
   Genes: ompN or ompC or phoE or ompF

240. D-tartrate transport via diffusion (extracellular to periplasm)
   D-tartrate [extracellular space] ⇌ D-tartrate [periplasm]
   Genes: ompN or ompC or phoE or ompF

241. Trimethylamine transport via diffusion (extracellular to periplasm)
   Trimethylamine [extracellular space] ⇌ Trimethylamine [periplasm]
   Genes: phoE or ompF or ompN or ompC

242. Tartrate transport via diffusion (extracellular to periplasm)
   L-tartrate [extracellular space] ⇌ L-tartrate [periplasm]
   Genes: phoE or ompF or ompN or ompC

243. Taurine transport via diffusion (extracellular to periplasm)
   Taurine [extracellular space] ⇌ Taurine [periplasm]
   Genes: phoE or ompF or ompN or ompC

244. Thiocyanate transport via diffusion (extracellular to periplasm)
   Thiocyanate [extracellular space] ⇌ Thiocyanate [periplasm]
   Genes: phoE or ompF or ompN or ompC

245. Trehalose transport via diffusion (extracellular to periplasm)
   Trehalose [extracellular space] ⇌ Trehalose [periplasm]
   Genes: phoE or ompF or ompN or ompC

246. Thymidine transport via diffusion (extracellular to periplasm)
   Thymidine [extracellular space] ⇌ Thymidine [periplasm]
   Genes: phoE or ompF or ompN or ompC

247. L-tryptophan transport via diffusion (extracellular to periplasm)
   L-Tryptophan [extracellular space] ⇌ L-Tryptophan [periplasm]
   Genes: phoE or ompF or ompN or ompC

248. Thiosulfate transport via diffusion (extracellular to periplasm)
   Thiosulfate [extracellular space] ⇌ Thiosulfate [periplasm]
   Genes: phoE or ompF or ompN or ompC

249. Tetracycline transport via diffusion (extracellular to periplasm)
   Tetracycline [extracellular space] ⇌ Tetracycline [periplasm]
   Genes: ompN or ompC or ompF or phoE

250. Tyramine transport via diffusion (extracellular to periplasm)
   Tyramine [extracellular space] ⇌ Tyramine [periplasm]
   Genes: phoE or ompF or ompN or ompC

251. Phopho-L-tyrosine transport via diffusion (extracellular to periplasm)
   Phosphotyrosine [extracellular space] ⇌ Phosphotyrosine [periplasm]
   Genes: ompC or phoE or ompF or ompN

252. L-tyrosine transport via diffusion (extracellular to periplasm)
   L-Tyrosine [extracellular space] ⇌ L-Tyrosine [periplasm]
   Genes: phoE or ompF or ompN or ompC

253. Tungstate transport via diffusion (extracellular to periplasm)
   Tungstate [extracellular space] ⇌ Tungstate [periplasm]
   Genes: ompC or ompN or phoE or ompF

254. UDP-N-acetyl-D-glucosamine transport via diffusion (extracellular to periplasm)
   UDP-N-acetyl-D-glucosamine [extracellular space] ⇌ UDP-N-acetyl-D-glucosamine [periplasm]
   Genes: phoE or ompF or ompN or ompC

255. L-valine transport via diffusion (extracellular to periplasm)
   L-Valine [extracellular space] ⇌ L-Valine [periplasm]
   Genes: phoE or ompF or ompN or ompC

256. UDP-N-acetyl-D-galactosamine transport via diffusion (extracellular to periplasm)
   UDP-N-acetyl-D-galactosamine [extracellular space] ⇌ UDP-N-acetyl-D-galactosamine [periplasm]
   Genes: phoE or ompF or ompN or ompC

257. UDPgalactose transport via diffusion (extracellular to periplasm)
   UDPgalactose [extracellular space] ⇌ UDPgalactose [periplasm]
   Genes: phoE or ompF or ompN or ompC

258. Xanthine transport via diffusion (extracellular to periplasm)
   Xanthine [extracellular space] ⇌ Xanthine [periplasm]
   Genes: phoE or ompF or ompN or ompC

259. XMP transport via diffusion (extracellular to periplasm)
   Xanthosine 5'-phosphate [extracellular space] ⇌ Xanthosine 5'-phosphate [periplasm]
   Genes: phoE or ompF or ompN or ompC

260. Xanthosine transport via diffusion (extracellular to periplasm)
   Xanthosine [extracellular space] ⇌ Xanthosine [periplasm]
   Genes: phoE or ompF or ompN or ompC

261. Ribose transport via diffusion (extracellular to periplasm)
   D-Ribose [extracellular space] ⇌ D-Ribose [periplasm]
   Genes: phoE or ompF or ompN or ompC

262. UDP-D-glucuronate transport via diffusion (extracellular to periplasm)
   UDP-D-glucuronate [extracellular space] ⇌ UDP-D-glucuronate [periplasm]
   Genes: phoE or ompF or ompN or ompC

263. L-xylulose transport via diffusion (extracellular to periplasm)
   L-Xylulose [extracellular space] ⇌ L-Xylulose [periplasm]
   Genes: phoE or ompF or ompN or ompC

264. UDPglucose transport via diffusion (extracellular to periplasm)
   UDPglucose [extracellular space] ⇌ UDPglucose [periplasm]
   Genes: phoE or ompF or ompN or ompC

265. D-xylose transport via diffusion (extracellular to periplasm)
   D-Xylose [extracellular space] ⇌ D-Xylose [periplasm]
   Genes: phoE or ompF or ompN or ompC

266. Zinc (Zn+2) transport via diffusion (extracellular to periplasm)
   Zinc [extracellular space] ⇌ Zinc [periplasm]
   Genes: phoE or ompF or ompN or ompC

267. L-rhamnose transport via diffusion (extracellular to periplasm)
   L-Rhamnose [extracellular space] ⇌ L-Rhamnose [periplasm]
   Genes: ompC or phoE or ompF or ompN

268. UMP transport via diffusion (extracellular to periplasm)
   UMP [extracellular space] ⇌ UMP [periplasm]
   Genes: ompF or ompN or ompC or phoE

269. Uracil transport via diffusion (extracellular to periplasm)
   Uracil [extracellular space] ⇌ Uracil [periplasm]
   Genes: phoE or ompF or ompN or ompC

270. Urea transport via diffusion (extracellular to periplasm)
   Urea [extracellular space] ⇌ Urea [periplasm]
   Genes: phoE or ompF or ompN or ompC

Subsystem: Transport, Outer Membrane Porin